Regulon: MYB3 regulon
Species: Arabidopsis thaliana
Database: PlantRegMap
Regulator gene: AT1G22640, myb domain protein 3

Targets (453):
- LHY (AT1G01060), Homeodomain-like superfamily protein: ChIP-seq (seedling)
- AT1G01355, Putative endonuclease or glycosyl hydrolase: ChIP-seq (seedling)
- KEA1 (AT1G01790), K+ efflux antiporter 1: ChIP-seq (seedling)
- ARK2 (AT1G01950), armadillo repeat kinesin 2: ChIP-seq (seedling)
- VAD1 (AT1G02120), GRAM domain family protein: ChIP-seq (seedling)
- BARD1 (AT1G04020), breast cancer associated RING 1: ChIP-seq (seedling)
- AT1G05380, Acyl-CoA N-acyltransferase with RING/FYVE/PHD-type zinc finger protein: ChIP-seq (seedling)
- AT1G06360, Fatty acid desaturase family protein: ChIP-seq (seedling)
- ACD32.1 (AT1G06460), alpha-crystallin domain 32.1: ChIP-seq (seedling)
- EXO70B2 (AT1G07000), exocyst subunit exo70 family protein B2: ChIP-seq (seedling)
- AT1G07160, Protein phosphatase 2C family protein: ChIP-seq (seedling)
- AT1G07500, uncharacterized protein: ChIP-seq (seedling)
- ftsh10 (AT1G07510), FTSH protease 10: ChIP-seq (seedling)
- AT1G07560, Leucine-rich repeat protein kinase family protein: ChIP-seq (seedling)
- AT1G09176, uncharacterized protein: ChIP-seq (seedling)
- AT1G10417, RUN/FYVE domain protein: ChIP-seq (seedling)
- AT1G11210, cotton fiber protein, putative (DUF761): ChIP-seq (seedling)
- AT1G11410, S-locus lectin protein kinase family protein: ChIP-seq (seedling)
- HPR3 (AT1G12550), D-isomer specific 2-hydroxyacid dehydrogenase family protein: ChIP-seq (seedling)
- ST4B (AT1G13420), sulfotransferase 4B: ChIP-seq (seedling)
- AT1G13730, Nuclear transport factor 2 (NTF2) family protein with RNA binding (RRM-RBD-RNP motifs) domain-containing protein: ChIP-seq (seedling)
- QUL1 (AT1G13860), QUASIMODO2 LIKE 1: ChIP-seq (seedling)
- AT1G14060, GCK domain-containing protein: ChIP-seq (seedling)
- AT1G14070: ChIP-seq (seedling)
- AT1G14230, GDA1/CD39 nucleoside phosphatase family protein: ChIP-seq (seedling)
- AT1G15002, ncRNA: ChIP-seq (seedling)
- AT1G15280, CASC3/Barentsz eIF4AIII binding protein: ChIP-seq (seedling)
- AT1G15350, DUF4050 family protein: ChIP-seq (seedling)
- AT1G15970, DNA glycosylase superfamily protein: ChIP-seq (seedling)
- WAKL2 (AT1G16130), wall associated kinase-like 2: ChIP-seq (seedling)
- AT1G17850, Rhodanese/Cell cycle control phosphatase superfamily protein: ChIP-seq (seedling)
- AT1G17860, Kunitz family trypsin and protease inhibitor protein: ChIP-seq (seedling)
- SOT17 (AT1G18590), sulfotransferase 17: ChIP-seq (seedling)
- MIF3 (AT1G18835), mini zinc finger: ChIP-seq (seedling)
- AT1G19310, RING/U-box superfamily protein: ChIP-seq (seedling)
- GAMMA CA1 (AT1G19580), gamma carbonic anhydrase 1: ChIP-seq (seedling)
- OPCL1 (AT1G20510), OPC-8:0 CoA ligase1: ChIP-seq (seedling)
- AT1G20515, ncRNA: ChIP-seq (seedling)
- MCD1 (AT1G20830), multiple chloroplast division site 1: ChIP-seq (seedling)
- AT1G21440, Phosphoenolpyruvate carboxylase family protein: ChIP-seq (seedling)
- EMB1968 (AT1G21690), ATPase family associated with various cellular activities (AAA): ChIP-seq (seedling)
- p24delta5 (AT1G21900), emp24/gp25L/p24 family/GOLD family protein: ChIP-seq (seedling)
- DREB26 (AT1G21910), Integrase-type DNA-binding superfamily protein: ChIP-seq (seedling)
- AT1G22520, MICOS complex subunit Mic10-like protein (DUF543): ChIP-seq (seedling)
- AT1G22885, uncharacterized protein: ChIP-seq (seedling)
- AT1G22890, uncharacterized protein: ChIP-seq (seedling)
- AT1G25460, NAD(P)-binding Rossmann-fold superfamily protein: ChIP-seq (seedling)
- AT1G27050, homeobox leucine zipper protein: ChIP-seq (seedling)
- AT1G27330, Ribosome associated membrane protein RAMP4: ChIP-seq (seedling)
- AT1G27480, alpha/beta-Hydrolases superfamily protein: ChIP-seq (seedling)
- ABCB14 (AT1G28010), P-glycoprotein 14: ChIP-seq (seedling)
- NSL1 (AT1G28380), MAC/Perforin domain-containing protein: ChIP-seq (seedling)
- AT1G28400, GATA zinc finger protein: ChIP-seq (seedling)
- HSL1 (AT1G28440), HAESA-like 1: ChIP-seq (seedling)
- AT1G29025, Calcium-binding EF-hand family protein: ChIP-seq (seedling)
- AT1G29357, ncRNA: ChIP-seq (seedling)
- AT1G29420, SAUR-like auxin-responsive protein family: ChIP-seq (seedling)
- AT1G30630, Coatomer epsilon subunit: ChIP-seq (seedling)
- AT1G30640, Protein kinase family protein: ChIP-seq (seedling)
- ATDAD1 (AT1G32210), Defender against death (DAD family) protein: ChIP-seq (seedling)
- MIR400 (AT1G32582), ncRNA: ChIP-seq (seedling)
- AT1G32583, tapetum determinant protein: ChIP-seq (seedling)
- AT1G34040, Pyridoxal phosphate (PLP)-dependent transferases superfamily protein: ChIP-seq (seedling)
- AT1G35180, TRAM, LAG1 and CLN8 (TLC) lipid-sensing domain containing protein: ChIP-seq (seedling)
- AT1G35250, Thioesterase superfamily protein: ChIP-seq (seedling)
- HOS10 (AT1G35515), high response to osmotic stress 10: ChIP-seq (seedling)
- AT1G44160, HSP40/DnaJ peptide-binding protein: ChIP-seq (seedling)
- AT1G49832, ncRNA: ChIP-seq (seedling)
- AT1G50110, D-aminoacid aminotransferase-like PLP-dependent enzymes superfamily protein: ChIP-seq (seedling)
- AT1G52180, Aquaporin-like superfamily protein: ChIP-seq (seedling)
- AT1G52347, ncRNA: ChIP-seq (seedling)
- IAA6 (AT1G52830), indole-3-acetic acid 6: ChIP-seq (seedling)
- AT1G53800, muscle M-line assembly protein: ChIP-seq (seedling)
- AT1G54200, DNA mismatch repair Msh6-like protein: ChIP-seq (seedling)
- AT1G54385, ARM repeat superfamily protein: ChIP-seq (seedling)
- LAS (AT1G55580), GRAS family transcription factor: ChIP-seq (seedling)
- AT1G56085, Cyclophilin: ChIP-seq (seedling)
- AT1G56140, Leucine-rich repeat transmembrane protein kinase: ChIP-seq (seedling)
- AT1G59960, NAD(P)-linked oxidoreductase superfamily protein: ChIP-seq (seedling)
- AT1G59970, Matrixin family protein: ChIP-seq (seedling)
- AT1G61750, Receptor-like protein kinase-related family protein: ChIP-seq (seedling)
- AT1G62030, Cysteine/Histidine-rich C1 domain family protein: ChIP-seq (seedling)
- AT1G62760, Plant invertase/pectin methylesterase inhibitor superfamily protein: ChIP-seq (seedling)
- WRKY56 (AT1G64000), WRKY DNA-binding protein 56: ChIP-seq (seedling)
- TOM7-2 (AT1G64220), translocase of outer membrane 7 kDa subunit 2: ChIP-seq (seedling)
- XTH17 (AT1G65310), xyloglucan endotransglucosylase/hydrolase 17: ChIP-seq (seedling)
- AT1G66780, MATE efflux family protein: ChIP-seq (seedling)
- AGP19 (AT1G68725), arabinogalactan protein 19: ChIP-seq (seedling)
- ELF5A-3 (AT1G69410), eukaryotic elongation factor 5A-3: ChIP-seq (seedling)
- AT1G69480, EXS (ERD1/XPR1/SYG1) family protein: ChIP-seq (seedling)
- NAP (AT1G69490), NAC-like, activated by AP3/PI: ChIP-seq (seedling)
- AT1G70600, Ribosomal protein L18e/L15 superfamily protein: ChIP-seq (seedling)
- ABCB26 (AT1G70610), transporter associated with antigen processing protein 1: ChIP-seq (seedling)
- AT1G71070, Core-2/I-branching beta-1,6-N-acetylglucosaminyltransferase family protein: ChIP-seq (seedling)
- AT1G71110, uncharacterized protein: ChIP-seq (seedling)
- AT1G72200, RING/U-box superfamily protein: ChIP-seq (seedling)
- AT1G72250, Di-glucose binding protein with Kinesin motor domain-containing protein: ChIP-seq (seedling)
- iqd8 (AT1G72670), IQ-domain 8: ChIP-seq (seedling)
- AT1G73050, Glucose-methanol-choline (GMC) oxidoreductase family protein: ChIP-seq (seedling)
- LPA3 (AT1G73060), Low PSII Accumulation 3: ChIP-seq (seedling)
- AT1G73390, Endosomal targeting BRO1-like domain-containing protein: ChIP-seq (seedling)
- SARD1 (AT1G73805), Calmodulin binding protein-like protein: ChIP-seq (seedling)
- ENO1 (AT1G74030), enolase 1: ChIP-seq (seedling)
- IMS1 (AT1G74040), 2-isopropylmalate synthase 1: ChIP-seq (seedling)
- HSP101 (AT1G74310), heat shock protein 101: ChIP-seq (seedling)
- AT1G74320, Protein kinase superfamily protein: ChIP-seq (seedling)
- AT1G75290, NAD(P)-binding Rossmann-fold superfamily protein: ChIP-seq (seedling)
- COG0212 (AT1G76730), NagB/RpiA/CoA transferase-like superfamily protein: ChIP-seq (seedling)
- AT1G76740, uncharacterized protein: ChIP-seq (seedling)
- AT1G77550, tubulin-tyrosine ligase: ChIP-seq (seedling)
- AT1G77570, Winged helix-turn-helix transcription repressor DNA-binding protein: ChIP-seq (seedling)
- LACS9 (AT1G77590), long chain acyl-CoA synthetase 9: ChIP-seq (seedling)
- AT1G78480, Prenyltransferase family protein: ChIP-seq (seedling)
- AT1G78910, Pseudouridine synthase family protein: ChIP-seq (seedling)
- MC7 (AT1G79310), metacaspase 7: ChIP-seq (seedling)
- AT1G79660, ephrin-A3 protein: ChIP-seq (seedling)
- NADP-ME4 (AT1G79750), NADP-malic enzyme 4: ChIP-seq (seedling)
- TMM (AT1G80080), Leucine-rich repeat (LRR) family protein: ChIP-seq (seedling)
- PP2-B11 (AT1G80110), phloem protein 2-B11: ChIP-seq (seedling)
- AT1G80450, VQ motif-containing protein: ChIP-seq (seedling)
- RHA2B (AT2G01150), RING-H2 finger protein 2B: ChIP-seq (seedling)
- AT2G01720, Ribophorin I: ChIP-seq (seedling)
- TOM3 (AT2G02180), tobamovirus multiplication protein 3: ChIP-seq (seedling)
- AT2G04500, Cysteine/Histidine-rich C1 domain family protein: ChIP-seq (seedling)
- ZAP1 (AT2G04880), zinc-dependent activator protein-1: ChIP-seq (seedling)
- AT2G14870, RNA-binding (RRM/RBD/RNP motifs) family protein: ChIP-seq (seedling)
- TIC21 (AT2G15290), translocon at inner membrane of chloroplasts 21: ChIP-seq (seedling)
- SQN (AT2G15790), peptidyl-prolyl cis-trans isomerase / cyclophilin-40 (CYP40) / rotamase: ChIP-seq (seedling)
- AT2G16660, Major facilitator superfamily protein: ChIP-seq (seedling)
- AT2G17030, F-box SKIP23-like protein (DUF295): ChIP-seq (seedling)
- ATSERAT3;1 (AT2G17640), Trimeric LpxA-like enzymes superfamily protein: ChIP-seq (seedling)
- AT2G18210, uncharacterized protein: ChIP-seq (seedling)
- AT2G19130, S-locus lectin protein kinase family protein: ChIP-seq (seedling)
- AT2G19650, Cysteine/Histidine-rich C1 domain family protein: ChIP-seq (seedling)
- RPT2b (AT2G20140), AAA-type ATPase family protein: ChIP-seq (seedling)
- AT2G20142, Toll-Interleukin-Resistance (TIR) domain family protein: ChIP-seq (seedling)
- EXPB1 (AT2G20750), expansin B1: ChIP-seq (seedling)
- AT2G20835, uncharacterized protein: ChIP-seq (seedling)
- AT2G21500, RING/U-box superfamily protein: ChIP-seq (seedling)
- MIR405a (AT2G22668), ncRNA: ChIP-seq (seedling)
- AT2G24860, DnaJ/Hsp40 cysteine-rich domain superfamily protein: ChIP-seq (seedling)
- AT2G25355, PNAS-3-like protein: ChIP-seq (seedling)
- AT2G25590, Plant Tudor-like protein: ChIP-seq (seedling)
- BRIZ2 (AT2G26000), zinc finger (C3HC4-type RING finger) family protein: ChIP-seq (seedling)
- CYP705A9 (AT2G27010), cytochrome P450, family 705, subfamily A, polypeptide 9: ChIP-seq (seedling)
- AT2G27385, Pollen Ole e 1 allergen and extensin family protein: ChIP-seq (seedling)
- AT2G28460, Cysteine/Histidine-rich C1 domain family protein: ChIP-seq (seedling)
- AT2G29710, UDP-Glycosyltransferase superfamily protein: ChIP-seq (seedling)
- AT2G30050, transducin family protein / WD-40 repeat family protein: ChIP-seq (seedling)
- AT2G30945, ncRNA: ChIP-seq (seedling)
- UGT74D1 (AT2G31750), UDP-glucosyl transferase 74D1: ChIP-seq (seedling)
- AT2G31790, UDP-Glycosyltransferase superfamily protein: ChIP-seq (seedling)
- AT2G32320, tRNAHis guanylyltransferase: ChIP-seq (seedling)
- AT2G34186, uncharacterized protein: ChIP-seq (seedling)
- AT2G36090, F-box family protein: ChIP-seq (seedling)
- AT2G36500, CBS / octicosapeptide/Phox/Bemp1 (PB1) domains-containing protein: ChIP-seq (seedling)
- AT2G36810, ARM repeat superfamily protein: ChIP-seq (seedling)
- RAX2 (AT2G36890), Duplicated homeodomain-like superfamily protein: ChIP-seq (seedling)
- AT2G36940: ChIP-seq (seedling)
- ZFP10 (AT2G37740), zinc-finger protein 10: ChIP-seq (seedling)
- AT2G38823, uncharacterized protein: ChIP-seq (seedling)
- APC7 (AT2G39090), tetratricopeptide repeat (TPR)-containing protein: ChIP-seq (seedling)
- CYT1 (AT2G39770), Glucose-1-phosphate adenylyltransferase family protein: ChIP-seq (seedling)
- ELF4 (AT2G40080), EARLY FLOWERING-like protein (DUF1313): ChIP-seq (seedling)
- AT2G41090, Calcium-binding EF-hand family protein: ChIP-seq (seedling)
- AT2G41600, Mitochondrial glycoprotein family protein: ChIP-seq (seedling)
- AT2G41610, uncharacterized protein: ChIP-seq (seedling)
- AT2G42190, rho GTPase-activating gacO-like protein: ChIP-seq (seedling)
- AT2G42310, ESSS subunit of NADH:ubiquinone oxidoreductase (complex I) protein: ChIP-seq (seedling)
- AT2G42450, alpha/beta-Hydrolases superfamily protein: ChIP-seq (seedling)
- AT2G42485, ncRNA: ChIP-seq (seedling)
- RLP29 (AT2G42800), receptor like protein 29: ChIP-seq (seedling)
- AT2G42975, myosin-G heavy chain-like protein: ChIP-seq (seedling)
- AT2G43240, Nucleotide-sugar transporter family protein: ChIP-seq (seedling)
- AT2G43370, RNA-binding (RRM/RBD/RNP motifs) family protein: ChIP-seq (seedling)
- AT2G44360, ecotropic viral integration site protein: ChIP-seq (seedling)
- AT2G44510, CDK inhibitor P21 binding protein: ChIP-seq (seedling)
- AT2G45030, Translation elongation factor EFG/EF2 protein: ChIP-seq (seedling)
- AT2G45710, Zinc-binding ribosomal protein family protein: ChIP-seq (seedling)
- AT2G45860, uncharacterized protein: ChIP-seq (seedling)
- ROPGEF4 (AT2G45890), RHO guanyl-nucleotide exchange factor 4: ChIP-seq (seedling)
- AT2G46170, Reticulon family protein: ChIP-seq (seedling)
- AT2G47630, alpha/beta-Hydrolases superfamily protein: ChIP-seq (seedling)
- RKF3 (AT2G48010), receptor-like kinase in in flowers 3: ChIP-seq (seedling)
- AT2G48160, Tudor/PWWP/MBT domain-containing protein: ChIP-seq (seedling)
- AT3G01820, P-loop containing nucleoside triphosphate hydrolases superfamily protein: ChIP-seq (seedling)
- WRKY45 (AT3G01970), WRKY DNA-binding protein 45: ChIP-seq (seedling)
- ZFN1 (AT3G02830), zinc finger protein 1: ChIP-seq (seedling)
- VTC4 (AT3G02870), Inositol monophosphatase family protein: ChIP-seq (seedling)
- AT3G03456: ChIP-seq (seedling)
- AT3G04780, PITH domain protein (DUF1000): ChIP-seq (seedling)
- NEK2 (AT3G04810), NIMA-related kinase 2: ChIP-seq (seedling)
- NP3 (AT3G06030), NPK1-related protein kinase 3: ChIP-seq (seedling)
- AT3G07000, Cysteine/Histidine-rich C1 domain family protein: ChIP-seq (seedling)
- emb1974 (AT3G07060), NHL domain-containing protein: ChIP-seq (seedling)
- AT3G07150, amino acid-ligase: ChIP-seq (seedling)
- AT3G07720, Galactose oxidase/kelch repeat superfamily protein: ChIP-seq (seedling)
- AT3G09060, Pentatricopeptide repeat (PPR) superfamily protein: ChIP-seq (seedling)
- AT3G09630, Ribosomal protein L4/L1 family: ChIP-seq (seedling)
- MDHAR (AT3G09940), monodehydroascorbate reductase: ChIP-seq (seedling)
- NHL2 (AT3G11650), NDR1/HIN1-like 2: ChIP-seq (seedling)
- FLR1 (AT3G12145), Leucine-rich repeat (LRR) family protein: ChIP-seq (seedling)
- CYSB (AT3G12490), cystatin B: ChIP-seq (seedling)
- ALIS1 (AT3G12740), ALA-interacting subunit 1: ChIP-seq (seedling)
- SDRB (AT3G12800), short-chain dehydrogenase-reductase B: ChIP-seq (seedling)
- PIE1 (AT3G12810), SNF2 domain-containing protein / helicase domain-containing protein: ChIP-seq (seedling)
- AT3G13435, uncharacterized protein: ChIP-seq (seedling)
- FUS9 (AT3G13550), Ubiquitin-conjugating enzyme family protein: ChIP-seq (seedling)
- LSM1B (AT3G14080), Small nuclear ribonucleoprotein family protein: ChIP-seq (seedling)
- AT3G14380, Uncharacterized protein family (UPF0497): ChIP-seq (seedling)
- RIP1 (AT3G15000), cobalt ion binding protein: ChIP-seq (seedling)
- PIFI (AT3G15840), post-illumination chlorophyll fluorescence increase: ChIP-seq (seedling)
- FAD5 (AT3G15850), fatty acid desaturase 5: ChIP-seq (seedling)
- AT3G17020, Adenine nucleotide alpha hydrolases-like superfamily protein: ChIP-seq (seedling)
- UPL6 (AT3G17205), ubiquitin protein ligase 6: ChIP-seq (seedling)
- ENA (AT3G17668), DnaJ/Hsp40 cysteine-rich domain superfamily protein: ChIP-seq (seedling)
- AT3G17680, Kinase interacting (KIP1-like) family protein: ChIP-seq (seedling)
- PEX3-1 (AT3G18160), peroxin 3-1: ChIP-seq (seedling)
- AT3G18210, 2-oxoglutarate (2OG) and Fe(II)-dependent oxygenase superfamily protein: ChIP-seq (seedling)
- MKS1 (AT3G18690), MAP kinase substrate 1: ChIP-seq (seedling)
- TOM40 (AT3G20000), translocase of the outer mitochondrial membrane 40: ChIP-seq (seedling)
- UBC19 (AT3G20060), ubiquitin-conjugating enzyme19: ChIP-seq (seedling)
- CYP705A22 (AT3G20130), cytochrome P450, family 705, subfamily A, polypeptide 22: ChIP-seq (seedling)
- DDL (AT3G20550), SMAD/FHA domain-containing protein: ChIP-seq (seedling)
- CYN (AT3G23490), cyanase: ChIP-seq (seedling)
- SBP3 (AT3G23800), selenium-binding protein 3: ChIP-seq (seedling)
- AT3G25940, TFIIB zinc-binding protein: ChIP-seq (seedling)
- AT3G26550, Cysteine/Histidine-rich C1 domain family protein: ChIP-seq (seedling)
- AT3G26720, Glycosyl hydrolase family 38 protein: ChIP-seq (seedling)
- AT3G26730, RING/U-box superfamily protein: ChIP-seq (seedling)
- AT3G26950, uncharacterized protein: ChIP-seq (seedling)
- GHS1 (AT3G27160), Ribosomal protein S21 family protein: ChIP-seq (seedling)
- CLC-B (AT3G27170), chloride channel B: ChIP-seq (seedling)
- RPL12-A (AT3G27830), ribosomal protein L12-A: ChIP-seq (seedling)
- RPL12-C (AT3G27850), ribosomal protein L12-C: ChIP-seq (seedling)
- AT3G29630, UDP-Glycosyltransferase superfamily protein: ChIP-seq (seedling)
- AT3G43430, RING/U-box superfamily protein: ChIP-seq (seedling)
- AT3G45090, P-loop containing nucleoside triphosphate hydrolases superfamily protein: ChIP-seq (seedling)
- AT3G45710, Major facilitator superfamily protein: ChIP-seq (seedling)
- AT3G47210, hypothetical protein (DUF247): ChIP-seq (seedling)
- AT3G47250, transmembrane protein, putative (DUF247): ChIP-seq (seedling)
- MYB94 (AT3G47600), myb domain protein 94: ChIP-seq (seedling)
- HA4 (AT3G47950), H[+]-ATPase 4: ChIP-seq (seedling)
- APC8 (AT3G48150), anaphase-promoting complex subunit 8: ChIP-seq (seedling)
- AT3G48940, Remorin family protein: ChIP-seq (seedling)
- AT3G49270, extensin-like protein: ChIP-seq (seedling)
- ATG13 (AT3G49590), Autophagy-related protein 13: ChIP-seq (seedling)
- AT3G49630, 2-oxoglutarate (2OG) and Fe(II)-dependent oxygenase superfamily protein: ChIP-seq (seedling)
- BAM2 (AT3G49670), beta-amylase 2: ChIP-seq (seedling)
- AT3G50190, transmembrane protein, putative (DUF247): ChIP-seq (seedling)
- AT3G51320, Pentatricopeptide repeat (PPR) superfamily protein: ChIP-seq (seedling)
- AT3G51325, RING/U-box superfamily protein: ChIP-seq (seedling)
- AT3G51390, DHHC-type zinc finger family protein: ChIP-seq (seedling)
- AT3G51650, stress response NST1-like protein: ChIP-seq (seedling)
- AT3G52790, peptidoglycan-binding LysM domain-containing protein: ChIP-seq (seedling)
- AT3G52870, IQ calmodulin-binding motif family protein: ChIP-seq (seedling)
- DJ1F (AT3G54600), Class I glutamine amidotransferase-like superfamily protein: ChIP-seq (seedling)
- PUB14 (AT3G54850), plant U-box 14: ChIP-seq (seedling)
- EPC1 (AT3G55830), Nucleotide-diphospho-sugar transferases superfamily protein: ChIP-seq (seedling)
- AT3G55960, Haloacid dehalogenase-like hydrolase (HAD) superfamily protein: ChIP-seq (seedling)
- BZIP49 (AT3G56660), basic region/leucine zipper motif protein 49: ChIP-seq (seedling)
- FAR6 (AT3G56700), fatty acid reductase 6: ChIP-seq (seedling)
- SDP1-LIKE (AT3G57140), sugar-dependent 1-like protein: ChIP-seq (seedling)
- AT3G57420, transmembrane protein, putative (DUF288): ChIP-seq (seedling)
- AT3G57890, Tubulin binding cofactor C domain-containing protein: ChIP-seq (seedling)
- AT3G57980, DNA-binding bromodomain-containing protein: ChIP-seq (seedling)
- AT3G59120, Cysteine/Histidine-rich C1 domain family protein: ChIP-seq (seedling)
- AT3G59130, Cysteine/Histidine-rich C1 domain family protein: ChIP-seq (seedling)
- CR4 (AT3G59420), crinkly4: ChIP-seq (seedling)
- IQD13 (AT3G59690), IQ-domain 13: ChIP-seq (seedling)
- TTN1 (AT3G60740), ARM repeat superfamily protein: ChIP-seq (seedling)
- AT3G60750, Transketolase: ChIP-seq (seedling)
- AT3G61010, Ferritin/ribonucleotide reductase-like family protein: ChIP-seq (seedling)
- AT3G61300, C2 calcium/lipid-binding plant phosphoribosyltransferase family protein: ChIP-seq (seedling)
- AT3G61410, U-box kinase family protein: ChIP-seq (seedling)
- AT3G62160, HXXXD-type acyl-transferase family protein: ChIP-seq (seedling)
- CP12-2 (AT3G62410), CP12 domain-containing protein 2: ChIP-seq (seedling)
- AT3G62590, alpha/beta-Hydrolases superfamily protein: ChIP-seq (seedling)
- AT3G62630, stress response NST1-like protein (DUF1645): ChIP-seq (seedling)
- BIL4 (AT3G63310), Bax inhibitor-1 family protein: ChIP-seq (seedling)
- UNE10 (AT4G00050), basic helix-loop-helix (bHLH) DNA-binding superfamily protein: ChIP-seq (seedling)
- GPAT8 (AT4G00400), glycerol-3-phosphate acyltransferase 8: ChIP-seq (seedling)
- GIF3 (AT4G00850), GRF1-interacting factor 3: ChIP-seq (seedling)
- EID1 (AT4G02440), F-box family protein: ChIP-seq (seedling)
- AT4G02620, vacuolar ATPase subunit F family protein: ChIP-seq (seedling)
- AT4G02630, Protein kinase superfamily protein: ChIP-seq (seedling)
- AOP1 (AT4G03070), 2-oxoglutarate (2OG) and Fe(II)-dependent oxygenase superfamily protein: ChIP-seq (seedling)
- SYP123 (AT4G03330), syntaxin of plants 123: ChIP-seq (seedling)
- RLP46 (AT4G04220), receptor like protein 46: ChIP-seq (seedling)
- AT4G09500, UDP-Glycosyltransferase superfamily protein: ChIP-seq (seedling)
- AT4G09630, transmembrane protein (DUF616): ChIP-seq (seedling)
- AT4G09970, uncharacterized protein: ChIP-seq (seedling)
- AT4G10370, Cysteine/Histidine-rich C1 domain family protein: ChIP-seq (seedling)
- AT4G11190, Disease resistance-responsive (dirigent-like protein) family protein: ChIP-seq (seedling)
- AT4G12000, SNARE associated Golgi protein family: ChIP-seq (seedling)
- AT4G13130, Cysteine/Histidine-rich C1 domain family protein: ChIP-seq (seedling)
- YUC2 (AT4G13260), Flavin-binding monooxygenase family protein: ChIP-seq (seedling)
- AT4G14230, CBS domain protein with a domain protein (DUF21): ChIP-seq (seedling)
- AO1 (AT4G14940), amine oxidase 1: ChIP-seq (seedling)
- AT4G15240, glycosyltransferase (DUF604): ChIP-seq (seedling)
- CYP705A1 (AT4G15330), cytochrome P450, family 705, subfamily A, polypeptide 1: ChIP-seq (seedling)
- CYP702A6 (AT4G15396), cytochrome P450, family 702, subfamily A, polypeptide 6: ChIP-seq (seedling)
- ADA2B (AT4G16420), ADA2 2B: ChIP-seq (seedling)
- AT4G17180, O-Glycosyl hydrolases family 17 protein: ChIP-seq (seedling)
- AT4G17470, alpha/beta-Hydrolases superfamily protein: ChIP-seq (seedling)
- RLP51 (AT4G18760), receptor like protein 51: ChIP-seq (seedling)
- CYP707A1 (AT4G19230), cytochrome P450, family 707, subfamily A, polypeptide 1: ChIP-seq (seedling)
- AT4G19985, Acyl-CoA N-acyltransferases (NAT) superfamily protein: ChIP-seq (seedling)
- SPHK2 (AT4G21534), Diacylglycerol kinase family protein: ChIP-seq (seedling)
- MSRB7 (AT4G21830), methionine sulfoxide reductase B7: ChIP-seq (seedling)
- RBL7 (AT4G23070), RHOMBOID-like protein 7: ChIP-seq (seedling)
- EMB1290 (AT4G23250), cysteine-rich receptor-like protein kinase 17: ChIP-seq (seedling)
- SLK1 (AT4G25520), SEUSS-like 1: ChIP-seq (seedling)
- MSH3 (AT4G25540), homolog of DNA mismatch repair protein MSH3: ChIP-seq (seedling)
- ACYB-2 (AT4G25570), Cytochrome b561/ferric reductase transmembrane protein family: ChIP-seq (seedling)
- AT4G25719, ncRNA: ChIP-seq (seedling)
- AT4G26255, ncRNA: ChIP-seq (seedling)
- AT4G26480, RNA-binding KH domain-containing protein: ChIP-seq (seedling)
- AT4G26483, nicotianamine synthase: ChIP-seq (seedling)
- AAC3 (AT4G28390), ADP/ATP carrier 3: ChIP-seq (seedling)
- AT4G29390, Ribosomal protein S30 family protein: ChIP-seq (seedling)
- AT4G29400, oxidoreductase/transition metal ion-binding protein (DUF3531): ChIP-seq (seedling)
- AT4G29690, Alkaline-phosphatase-like family protein: ChIP-seq (seedling)
- PLP8 (AT4G29800), PATATIN-like protein 8: ChIP-seq (seedling)
- MTO2 (AT4G29840), Pyridoxal-5'-phosphate-dependent enzyme family protein: ChIP-seq (seedling)
- BRS1 (AT4G30610), alpha/beta-Hydrolases superfamily protein: ChIP-seq (seedling)
- scpl29 (AT4G30810), serine carboxypeptidase-like 29: ChIP-seq (seedling)
- AT4G31100, wall-associated kinase: ChIP-seq (seedling)
- AT4G31470, CAP (Cysteine-rich secretory proteins, Antigen 5, and Pathogenesis-related 1 protein) superfamily protein: ChIP-seq (seedling)
- ADR1-L1 (AT4G33300), ADR1-like 1: ChIP-seq (seedling)
- Tic22-IV (AT4G33350), Tic22-like family protein: ChIP-seq (seedling)
- AT4G33355, Bifunctional inhibitor/lipid-transfer protein/seed storage 2S albumin superfamily protein: ChIP-seq (seedling)
- CER4 (AT4G33790), Jojoba acyl CoA reductase-related male sterility protein: ChIP-seq (seedling)
- AT4G33865, Ribosomal protein S14p/S29e family protein: ChIP-seq (seedling)
- AT4G34090, cyclin delta-3: ChIP-seq (seedling)
- RRTF1 (AT4G34410), redox responsive transcription factor 1: ChIP-seq (seedling)
- AT4G35410, Clathrin adaptor complex small chain family protein: ChIP-seq (seedling)
- AT4G35540, POLLEN-EXPRESSED TRANSCRIPTION FACTOR 2: ChIP-seq (seedling)
- HOS3-1 (AT4G36830), GNS1/SUR4 membrane protein family: ChIP-seq (seedling)
- CYP81D3 (AT4G37340), cytochrome P450, family 81, subfamily D, polypeptide 3: ChIP-seq (seedling)
- NAGS2 (AT4G37670), N-acetyl-l-glutamate synthase 2: ChIP-seq (seedling)
- AT4G38545, ncRNA: ChIP-seq (seedling)
- AT4G39235, uncharacterized protein: ChIP-seq (seedling)
- AT4G39795, hypothetical protein (DUF581): ChIP-seq (seedling)
- AT5G01260, Carbohydrate-binding-like fold: ChIP-seq (seedling)
- AT5G02280, SNARE-like superfamily protein: ChIP-seq (seedling)
- CDL1 (AT5G02800), Protein kinase superfamily protein: ChIP-seq (seedling)
- IMPA-9 (AT5G03070), importin alpha isoform 9: ChIP-seq (seedling)
- AT5G03350, Legume lectin family protein: ChIP-seq (seedling)
- AT5G05230, RING/U-box superfamily protein: ChIP-seq (seedling)
- LAC12 (AT5G05390), laccase 12: ChIP-seq (seedling)
- AT5G05480, Peptide-N4-(N-acetyl-beta-glucosaminyl)asparagine amidase A protein: ChIP-seq (seedling)
- AT5G06220, LETM1-like protein: ChIP-seq (seedling)
- AT5G06400, Pentatricopeptide repeat (PPR) superfamily protein: ChIP-seq (seedling)
- AT5G08580, Calcium-binding EF hand family protein: ChIP-seq (seedling)
- AT5G10820, Major facilitator superfamily protein: ChIP-seq (seedling)
- HY5 (AT5G11260), Basic-leucine zipper (bZIP) transcription factor family protein: ChIP-seq (seedling)
- AT5G12970, Calcium-dependent lipid-binding (CaLB domain) plant phosphoribosyltransferase family protein: ChIP-seq (seedling)
- AT5G13940, aminopeptidase: ChIP-seq (seedling)
- AT5G16810, Protein kinase superfamily protein: ChIP-seq (seedling)
- APG5 (AT5G17290), autophagy protein Apg5 family: ChIP-seq (seedling)
- AT5G19430, RING/U-box superfamily protein: ChIP-seq (seedling)
- AT5G19570, uncharacterized protein: ChIP-seq (seedling)
- STT3A (AT5G19690), staurosporin and temperature sensitive 3-like A: ChIP-seq (seedling)
- AT5G19730, Pectin lyase-like superfamily protein: ChIP-seq (seedling)
- AT5G19740, Peptidase M28 family protein: ChIP-seq (seedling)
- GONST4 (AT5G19980), golgi nucleotide sugar transporter 4: ChIP-seq (seedling)
- DPB2 (AT5G22110), DNA polymerase epsilon subunit B2: ChIP-seq (seedling)
- AT5G22608, uncharacterized protein: ChIP-seq (seedling)
- AT5G24580, Heavy metal transport/detoxification superfamily protein: ChIP-seq (seedling)
- ZFP3 (AT5G25160), zinc finger protein 3: ChIP-seq (seedling)
- RD22 (AT5G25610), BURP domain-containing protein: ChIP-seq (seedling)
- AT5G26010, Protein phosphatase 2C family protein: ChIP-seq (seedling)
- AT5G26220, ChaC-like family protein: ChIP-seq (seedling)
- AT5G26360, TCP-1/cpn60 chaperonin family protein: ChIP-seq (seedling)
- RECQSIM (AT5G27680), RECQ helicase SIM: ChIP-seq (seedling)
- AT5G33300, chromosome-associated kinesin-like protein: ChIP-seq (seedling)
- AT5G35732, uncharacterized protein: ChIP-seq (seedling)
- AT5G36160, Tyrosine transaminase family protein: ChIP-seq (seedling)
- AT5G36920, uncharacterized protein: ChIP-seq (seedling)
- AT5G36960, uncharacterized protein: ChIP-seq (seedling)
- AT5G37010, rho GTPase-activating protein: ChIP-seq (seedling)
- AT5G38550, Mannose-binding lectin superfamily protein: ChIP-seq (seedling)
- AT5G38890, Nucleic acid-binding, OB-fold-like protein: ChIP-seq (seedling)
- AT5G39800, Mitochondrial ribosomal protein L27: ChIP-seq (seedling)
- ERA1 (AT5G40280), Prenyltransferase family protein: ChIP-seq (seedling)
- GRXC2 (AT5G40370), Glutaredoxin family protein: ChIP-seq (seedling)
- EMB3012 (AT5G40480), embryo defective 3012: ChIP-seq (seedling)
- AT5G42830, HXXXD-type acyl-transferase family protein: ChIP-seq (seedling)
- ZF3 (AT5G43170), zinc-finger protein 3: ChIP-seq (seedling)
- AT5G43403, ncRNA: ChIP-seq (seedling)
- AT5G44390, FAD-binding Berberine family protein: ChIP-seq (seedling)
- AT5G44680, DNA glycosylase superfamily protein: ChIP-seq (seedling)
- AT5G45020, Glutathione S-transferase family protein: ChIP-seq (seedling)
- MIR168b (AT5G45307), ncRNA: ChIP-seq (seedling)
- AT5G45350, proline-rich family protein: ChIP-seq (seedling)
- AT5G45760, Transducin/WD40 repeat-like superfamily protein: ChIP-seq (seedling)
- AT5G46420, 16S rRNA processing protein RimM family: ChIP-seq (seedling)
- AT5G47170, uncharacterized protein: ChIP-seq (seedling)
- NUDT2 (AT5G47650), nudix hydrolase homolog 2: ChIP-seq (seedling)
- PGLP2 (AT5G47760), 2-phosphoglycolate phosphatase 2: ChIP-seq (seedling)
- AT5G48290, Heavy metal transport/detoxification superfamily protein: ChIP-seq (seedling)
- AT5G50370, Adenylate kinase family protein: ChIP-seq (seedling)
- FUM2 (AT5G50950), FUMARASE 2: ChIP-seq (seedling)
- AT5G51790, basic helix-loop-helix (bHLH) DNA-binding superfamily protein: ChIP-seq (seedling)
- AT5G52380, VASCULAR-RELATED NAC-DOMAIN 6: ChIP-seq (seedling)
- BETA-OHASE 2 (AT5G52570), beta-carotene hydroxylase 2: ChIP-seq (seedling)
- AT5G52820, WD-40 repeat family protein / notchless protein: ChIP-seq (seedling)
- AT5G53270, Seed maturation protein: ChIP-seq (seedling)
- AT5G53710, uncharacterized protein: ChIP-seq (seedling)
- AT5G54030, Cysteine/Histidine-rich C1 domain family protein: ChIP-seq (seedling)
- U3D (AT5G54075), ncRNA: ChIP-seq (seedling)
- PDC2 (AT5G54960), pyruvate decarboxylase-2: ChIP-seq (seedling)
- AT5G54970, uncharacterized protein: ChIP-seq (seedling)
- IAMT1 (AT5G55250), IAA carboxylmethyltransferase 1: ChIP-seq (seedling)
- PSL4 (AT5G56360), calmodulin-binding protein: ChIP-seq (seedling)
- Cpn60beta3 (AT5G56500), TCP-1/cpn60 chaperonin family protein: ChIP-seq (seedling)
- AT5G56590, O-Glycosyl hydrolases family 17 protein: ChIP-seq (seedling)
- AT5G57815, Cytochrome c oxidase, subunit Vib family protein: ChIP-seq (seedling)
- TIL (AT5G58070), temperature-induced lipocalin: ChIP-seq (seedling)
- UGT76E2 (AT5G59590), UDP-glucosyl transferase 76E2: ChIP-seq (seedling)
- ABCF1 (AT5G60790), ABC transporter family protein: ChIP-seq (seedling)
- IQD23 (AT5G62070), IQ-domain 23: ChIP-seq (seedling)
- AT5G62200, Embryo-specific protein 3, (ATS3): ChIP-seq (seedling)
- AT5G62820, Uncharacterized protein family (UPF0497): ChIP-seq (seedling)
- AT5G63380, AMP-dependent synthetase and ligase family protein: ChIP-seq (seedling)
- AT5G63480, mediator of RNA polymerase II transcription subunit: ChIP-seq (seedling)
- RMI1 (AT5G63540), recQ-mediated instability protein (DUF1767): ChIP-seq (seedling)
- AT5G65260, RNA-binding (RRM/RBD/RNP motifs) family protein: ChIP-seq (seedling)
- PAD2 (AT5G66140), proteasome alpha subunit D2: ChIP-seq (seedling)
- AT5G66670, pectinesterase, putative (DUF677): ChIP-seq (seedling)
- DGL1 (AT5G66680), dolichyl-diphosphooligosaccharide-protein glycosyltransferase 48kDa subunit family protein: ChIP-seq (seedling)
- EPS1 (AT5G67160), HXXXD-type acyl-transferase family protein: ChIP-seq (seedling)
- IRX14-L (AT5G67230), Nucleotide-diphospho-sugar transferases superfamily protein: ChIP-seq (seedling)
- FRO1 (AT5G67590), ferric reduction oxidase 1: ChIP-seq (seedling)
- AT4G10940: ChIP-seq (seedling), FunTFBS, motif, motif_CE, motif_DGF (seedling)
- AT1G18735, ncRNA: ChIP-seq (seedling), motif
- AT2G22660, DNA-binding protein, putative (duplicated DUF1399): ChIP-seq (seedling), motif
- NIP7;1 (AT3G06100), NOD26-like intrinsic protein 7;1: ChIP-seq (seedling), motif
- AT3G27884, ncRNA: ChIP-seq (seedling), motif
- AT4G27020, inositol-1,4,5-trisphosphate 5-phosphatase: ChIP-seq (seedling), motif
- FADA (AT4G27030), fatty acid desaturase A: ChIP-seq (seedling), motif
- AT5G16340, AMP-dependent synthetase and ligase family protein: ChIP-seq (seedling), motif
- AT5G64090, hyccin: ChIP-seq (seedling), motif
- AT2G29995, PSY3-like protein: ChIP-seq (seedling), motif, motif_CE
- CYP83A1 (AT4G13770), cytochrome P450, family 83, subfamily A, polypeptide 1: ChIP-seq (seedling), motif, motif_CE
- KAT5 (AT5G48880), peroxisomal 3-keto-acyl-CoA thiolase 2: ChIP-seq (seedling), motif, motif_CE
- AT3G48450, RPM1-interacting protein 4 (RIN4) family protein: ChIP-seq (seedling), motif, motif_CE, motif_DGF (seedling)
- AT1G28610, GDSL-like Lipase/Acylhydrolase superfamily protein: ChIP-seq (seedling), motif, motif_DGF (root non hair)
- AT5G11570, Major facilitator superfamily protein: ChIP-seq (seedling), motif, motif_DGF (root non hair)
- NIA1 (AT1G77760), nitrate reductase 1: ChIP-seq (seedling), motif, motif_DGF (seed coat)
- ARF17 (AT1G77850), auxin response factor 17: ChIP-seq (seedling), motif, motif_DGF (seed coat)
- AT5G43100, Eukaryotic aspartyl protease family protein: ChIP-seq (seedling), motif, motif_DGF (seedling)
